Curated model of A. baumannii ATCC 19606 (BioModels MODEL2406250008): Ubiquinone and other terpenoid-quinone biosynthesis; rn00350 Tyrosine metabolism; rn00400 Phenylalanine, tyrosine and tryptophan biosynthesis; rn00401 Novobiocin biosynthesis; rn00950 Isoquinoline alkaloid biosynthesis; rn01100 Metabolic pathways; rn01110 Biosynthesis of secondary metabolites; rn01210 2-Oxocarboxylic acid metabolism; rn01230 Biosynthesis of amino acids
Organism: Acinetobacter baumannii ATCC 19606 = CIP 70.34 = JCM 6841
1 reaction and 3 genes.

1. L-tyrosine:2-oxoglutarate aminotransferase (R00734), EC 2.6.1.1, 2.6.1.5, 2.6.1.9, 2.6.1.57
   3-(4-Hydroxyphenyl)pyruvate + L-Glutamate <=> 2-Oxoglutarate + L-Tyrosine  (cytoplasm)
   Genes: PROKKA_00510 or PROKKA_02062 or PROKKA_01033